LINC01768 (Homo sapiens): relations recorded in Comparative Toxicogenomics Database

LINC01768 is affected by S-(1,2-dichlorovinyl)-L-cysteine [PMID 35811015]; lipopolysaccharide [PMID 35811015].